NEIL3 (Homo sapiens): relations recorded in Comparative Toxicogenomics Database

NEIL3 is affected by (-)-demecolcine [PMID 23649840]; (-)-epigallocatechin 3-gallate [PMID 22079256]; 17beta-estradiol [PMID 20106945]; 2,3,7,8-tetrachlorodibenzodioxine [PMID 20106945, 21632981, 22574217, 26159488, 32109520]; 2-palmitoylglycerol [PMID 37199045]; Enterolactone [PMID 19167446]; Glyphosate [PMID 31295307]; N(alpha)-methyl-L-tryptophan [PMID 31054353]; N-Nitrosopyrrolidine [PMID 32234424]; N-methyl-4-phenylpyridinium [PMID 24810058]; Resveratrol [PMID 19167446]; aflatoxin B1 [PMID 20106945]; all-trans-retinoic acid [PMID 33167477]; benzo[a]pyrene [PMID 20106945, 20713471, 27901495, 32417428]; benzo[a]pyrene diol epoxide I [PMID 19150397, 20382639]; bis(2-chloroethyl) sulfide [PMID 25102026]; bisphenol A [PMID 25181051, 29275510]; calcitriol [PMID 21592394]; cannabidiol [PMID 36519830]; cisplatin [PMID 27594783]; cobalt dichloride [PMID 19376846]; copper(II) sulfate [PMID 19549813]; coumestrol [PMID 19167446]; deguelin [PMID 33512557]; diallyl trisulfide [PMID 34995734].
NEIL3 is affected by dioxygen [PMID 26516004]; endosulfan [PMID 26159488]; ethyl methanesulfonate [PMID 23649840]; folic acid [PMID 24657277]; lead(0) [PMID 28903495]; methotrexate [PMID 24657277]; methyl methanesulfonate [PMID 23649840]; paracetamol [PMID 22230336, 29067470, 33387578]; paraquat [PMID 27993944, 34097952]; picoxystrobin [PMID 33512557]; potassium chromate [PMID 22079256]; propanal [PMID 26079696]; quinolin-8-ol [PMID 21632981]; rotenone [PMID 33512557]; silicon dioxide [PMID 23806026, 25895662]; sodium arsenite [PMID 28589171, 29301061]; sulforaphane [PMID 31838189]; sunitinib [PMID 31533062]; testosterone [PMID 21592394, 33359661]; troglitazone [PMID 19140230]; urethane [PMID 28818685]; valproic acid [PMID 28001369].